2-deoxy-D-ribose 1-phosphate degradation in Aliivibrio salmonicida (strain LFI1238) (Vibrio salmonicida (strain LFI1238))

Class: Carbohydrate degradation

Sub-pathway: D-glyceraldehyde 3-phosphate and acetaldehyde from 2-deoxy-alpha-D-ribose 1-phosphate
Step 1 of 2: Phosphopentomutase, gene deoB (VSAL_I0621), UniProt B6ENG5, EC 5.4.2.7
  2-deoxy-alpha-D-ribose 1-phosphate = 2-deoxy-D-ribose 5-phosphate [RHEA:27658]
  alpha-D-ribose 1-phosphate = D-ribose 5-phosphate [RHEA:18793]
  Cofactors: Mn(2+)
  Location: Cytoplasm
  Function: Isomerase that catalyzes the conversion of deoxy-ribose 1-phosphate (dRib-1-P) and ribose 1-phosphate (Rib-1-P) to deoxy-ribose 5-phosphate (dRib-5-P) and ribose 5-phosphate (Rib-5-P), respectively.
  Evidence for the pathway: by sequence model
Step 2 of 2: Deoxyribose-phosphate aldolase, gene deoC (VSAL_I0619), UniProt B6ENG3, EC 4.1.2.4
  2-deoxy-D-ribose 5-phosphate = D-glyceraldehyde 3-phosphate + acetaldehyde [RHEA:12821]
  Location: Cytoplasm
  Function: Catalyzes a reversible aldol reaction between acetaldehyde and D-glyceraldehyde 3-phosphate to generate 2-deoxy-D-ribose 5-phosphate.
  Evidence for the pathway: by sequence model
